Pathway figure: Intracellular vesicle transport pathways and localization of selected Rabs
Paper: The Rab GTPase family. Harald Stenmark, et al. Genome Biol. 2001;2(5):reviews3007.1-reviews3007.7. PMC138937, F4

Caption: Intracellular vesicle transport pathways and localization of selected Rabs. The biosynthetic pathway transports proteins from the endoplasmic reticulum (ER) through the Golgi complex to the cell surface. In the trans-Golgi network (TGN), molecules can enter either constitutive secretory vesicles (CV) or regulated secretory granules/vesicles (RV). In specialized cells melanosomes (M) are a lysosome-related compartment that moves within the cell in an actin- and myosin-dependent manner, generating pigmentation. Material internalized from outside the cell reaches the early endosomes (EE) first and can be recycled back to the surface, either directly or via a perinuclear recycling endosome (RE) compartment, or transported to late endosomes (LE) and lysosomes. The biosynthetic and endocytic circuits (arrows) exchange material at the level of the Golgi apparatus and the endosomal elements. The localization of selected mammalian Rab proteins in the membrane compartments participating in these transport processes is indicated.
